L-lysine biosynthesis via DAP pathway in Methanococcus maripaludis (strain C7 / ATCC BAA-1331)

Class: Amino-acid biosynthesis

Sub-pathway: (S)-tetrahydrodipicolinate from L-aspartate
Step 3 of 4: 4-hydroxy-tetrahydrodipicolinate synthase, gene dapA (MmarC7_1597), UniProt A6VJM9, EC 4.3.3.7
  L-aspartate 4-semialdehyde + pyruvate = (2S,4S)-4-hydroxy-2,3,4,5-tetrahydrodipicolinate + H2O + H(+) [RHEA:34171]
  Location: Cytoplasm
  Evidence for the pathway: by sequence model
Step 4 of 4: 4-hydroxy-tetrahydrodipicolinate reductase, gene dapB (MmarC7_0170), UniProt A6VFL4, EC 1.17.1.8
  (S)-2,3,4,5-tetrahydrodipicolinate + NAD(+) + H2O = (2S,4S)-4-hydroxy-2,3,4,5-tetrahydrodipicolinate + NADH + H(+) [RHEA:35323]
  (S)-2,3,4,5-tetrahydrodipicolinate + NADP(+) + H2O = (2S,4S)-4-hydroxy-2,3,4,5-tetrahydrodipicolinate + NADPH + H(+) [RHEA:35331]
  Location: Cytoplasm
  Evidence for the pathway: by sequence model

Sub-pathway: DL-2,6-diaminopimelate from LL-2,6-diaminopimelate
Step 1 of 1: Diaminopimelate epimerase, gene dapF (MmarC7_0164), UniProt A6VFK8, EC 5.1.1.7
  (2S,6S)-2,6-diaminopimelate = meso-2,6-diaminopimelate [RHEA:15393]
  Location: Cytoplasm
  Evidence for the pathway: by sequence model
